A glycan

Properties
- Mass: 1703.6 (Asn)
- Composition: (GalNAc)1 (GlcNAc)3 (Man)5 (S)1 (Asn)1

This glycan is (GalNAc)1 (GlcNAc)3 (Man)5 (S)1 (Asn)1.
KEGG glycan G04308

Cross-references
- CCSD
- GlyTouCan: G54974KE
- JCGGDB: JCGG-STR010855
